Reaction: beta-amyrin,[reduced NADPH---hemoprotein reductase]:oxygen oxidoreductase (28-hydroxylating)
KEGG reaction R10924

Equation:
beta-Amyrin + 3 Oxygen + 3 [Reduced NADPH---hemoprotein reductase] <=> Oleanolic acid + 3 [Oxidized NADPH---hemoprotein reductase] + 4 H2O

Compounds:
  H2O (C00001, H2O)
  Oxygen (C00007, O2)
  [Reduced NADPH---hemoprotein reductase] (C03024)
  [Oxidized NADPH---hemoprotein reductase] (C03161)
  beta-Amyrin (C08616, C30H50O)
  Oleanolic acid (C17148, C30H48O3)

Substrate-product pairs:
  beta-Amyrin / Oleanolic acid (RC01952)

Pathways:
  Biosynthesis of various plant secondary metabolites (map00999)
  Metabolic pathways (map01100)
  Biosynthesis of secondary metabolites (map01110)

Modules:
  QS-7 biosynthesis, 2,3-epoxysqualene => QS-7 (M00971)

Enzymes:
  beta-amyrin 28-monooxygenase (EC 1.14.14.126)
  Transferred to (EC 1.14.13.201)

Orthologs:
  beta-amyrin 28-monooxygenase (CYP716A, K20667): Arabidopsis CYP716A1, AT5G36130, CYP716A2

Comment:
  three-step reaction (see R10921+R10922+R10923)

Cross-references:
  RHEA: 43071
